Peptidoglycan biosynthesis in Prochlorococcus marinus (strain MIT 9515)

Class: Cell wall biogenesis

Member: D-alanine--D-alanine ligase, gene ddl (P9515_14671), UniProt A2BY13, EC 6.3.2.4
  2 D-alanine + ATP = D-alanyl-D-alanine + ADP + phosphate + H(+) [RHEA:11224]
  Cofactors: Mg(2+), Mn(2+)
  Location: Cytoplasm
  Evidence for the pathway: by sequence model
Member: Phospho-N-acetylmuramoyl-pentapeptide-transferase, gene mraY (P9515_19011), UniProt A2BZ97, EC 2.7.8.13
  UDP-N-acetyl-alpha-D-muramoyl-L-alanyl-gamma-D-glutamyl-meso-2,6-diaminopimeloyl-D-alanyl-D-alanine + di-trans,octa-cis-undecaprenyl phosphate = di-trans,octa-cis-undecaprenyl diphospho-N-acetyl-alpha-D-muramoyl-L-alanyl-D-glutamyl-meso-2,6-diaminopimeloyl-D-alanyl-D-alanine + UMP [RHEA:28386]
  Cofactors: Mg(2+)
  Location: Cell inner membrane; Multi-pass membrane protein
  Evidence for the pathway: by sequence model
Member: UDP-N-acetylglucosamine 1-carboxyvinyltransferase, gene murA (P9515_14611), UniProt A2BY07, EC 2.5.1.7
  phosphoenolpyruvate + UDP-N-acetyl-alpha-D-glucosamine = UDP-N-acetyl-3-O-(1-carboxyvinyl)-alpha-D-glucosamine + phosphate [RHEA:18681]
  Location: Cytoplasm
  Evidence for the pathway: by sequence model
Member: UDP-N-acetylmuramoylalanine--D-glutamate ligase, gene murD (P9515_15291), UniProt A2BY75, EC 6.3.2.9
  UDP-N-acetyl-alpha-D-muramoyl-L-alanine + D-glutamate + ATP = UDP-N-acetyl-alpha-D-muramoyl-L-alanyl-D-glutamate + ADP + phosphate + H(+) [RHEA:16429]
  Location: Cytoplasm
  Function: Cell wall formation. Catalyzes the addition of glutamate to the nucleotide precursor UDP-N-acetylmuramoyl-L-alanine (UMA).
  Evidence for the pathway: by sequence model
Member: UDP-N-acetylglucosamine--N-acetylmuramyl-(pentapeptide) pyrophosphoryl-undecaprenol N-acetylglucosamine transferase, gene murG (P9515_02261), UniProt A2BUH4, EC 2.4.1.227
  di-trans,octa-cis-undecaprenyl diphospho-N-acetyl-alpha-D-muramoyl-L-alanyl-D-glutamyl-meso-2,6-diaminopimeloyl-D-alanyl-D-alanine + UDP-N-acetyl-alpha-D-glucosamine = di-trans,octa-cis-undecaprenyl diphospho-[N-acetyl-alpha-D-glucosaminyl-(1->4)]-N-acetyl-alpha-D-muramoyl-L-alanyl-D-glutamyl-meso-2,6-diaminopimeloyl-D-alanyl-D-alanine + UDP + H(+) [RHEA:31227]
  Location: Cell inner membrane; Peripheral membrane protein; Cytoplasmic side
  Function: Cell wall formation. Catalyzes the transfer of a GlcNAc subunit on undecaprenyl-pyrophosphoryl-MurNAc-pentapeptide (lipid intermediate I) to form undecaprenyl-pyrophosphoryl-MurNAc-(pentapeptide)GlcNAc (lipid intermediate II).
  Evidence for the pathway: by sequence model
